Drug: Dutogliptin tartrate (USAN)
KEGG drug D09334

Properties
  Formula: C10H20BN3O3. C4H6O6
  Exact mass: 391.1762
  Mol weight: 391.18

Efficacy
  Antidiabetic, Dipeptidyl peptidase-4 (DPP-4) inhibitor

Targets
  DPP4 (CD26)

Pathways of the targets
  Protein digestion and absorption (hsa04974)

Class
  Antidiabetic agent
  DG02044  Hypoglycemic agent
  DG01601  DPP-4 inhibitor

Classification
  Drug groups > Antidiabetic agent > DG02044  Hypoglycemic agent > DG01601  DPP-4 inhibitor > DG01282  Dutogliptin
  Target-based classification of drugs > Peptidases and inhibitors > Serine peptidases > Prolyl oligopeptidase family > DPP4 (CD26)

Comment
  Treatment of type 2 diabetes
  Chemical structure group: DG01282

Cross-references
  CAS: 890402-81-0
  PubChem: 96026014
